MNXR182131: 3-sulfopropanal dehydrogenase

Reaction: NADH (MNXM10) + 3-sulfopropanoic acid (MNXM14640) = 3-oxopropane-1-sulfonate (MNXM6097) + NAD(+) (MNXM8) + H2O (WATER)
Mass and charge balanced.
Compounds:
- NADH (MNXM10; chebi:57945), C21H27N7O14P2, charge -2, SMILES NC(=O)C1=CN([C@@H]2O[C@H](COP(=O)([O-])OP(=O)([O-])OC[C@H]3O[C@@H](N4C=NC5=C4N=CN=C5N)[C@H](O)[C@@H]3O)[C@@H](O)[C@H]2O)C=CC1
- 3-sulfopropanoic acid (MNXM14640; chebi:74031), C3H6O5S, charge 0, SMILES O=C(O)CCS(=O)(=O)O
- 3-oxopropane-1-sulfonate (MNXM6097; chebi:176528), C3H5O4S, charge -1, SMILES O=CCCS(=O)(=O)[O-]
- NAD(+) (MNXM8; chebi:57540), C21H26N7O14P2, charge -1, SMILES NC(=O)C1=CC=C[N+]([C@@H]2O[C@H](COP(=O)([O-])OP(=O)([O-])OC[C@H]3O[C@@H](N4C=NC5=C4N=CN=C5N)[C@H](O)[C@@H]3O)[C@@H](O)[C@H]2O)=C1
- H2O (WATER; mnx:WATER), H2O, charge 0, SMILES [H]O[H]

The same reaction in each source database:
- ModelSEED rxn37032 (3-sulfopropanal dehydrogenase; RXN-10823.c.metaexp.NAD_NADH): H2O + NAD + 3-sulfopropaldehyde = NADH + 2 H+ + 3-sulfopropanoate
